Organism: Bos taurus
Type: enzyme
General function: Carbohydrate transport and metabolism
Specific function: Important for the resorption of phosphate by the kidney. May be involved in actively transporting phosphate into cells via Na(+) cotransport in the renal brush border membrane (By similarity).

Associated metabolites:
Sodium

Protein: Sodium-dependent phosphate transport protein 3 (gene SLC17A2, UniProt Q32LF0, BMDBP02288)